11-nor-delta(9)-tetrahydrocannabinol-9-carboxylic acid (part 1 of 2)
Homo sapiens, Comparative Toxicogenomics Database, MeSH C016780

Interactions in context:
- [Cannabinoids results in increased abundance of 11-nor-delta(9)-tetrahydrocannabinol-9-carboxylic acid] which affects the methylation of ABL1 gene (PMID 30521419)
- [Cannabinoids results in increased abundance of 11-nor-delta(9)-tetrahydrocannabinol-9-carboxylic acid] which affects the methylation of ADARB2 gene (PMID 30521419)
- [Cannabinoids results in increased abundance of 11-nor-delta(9)-tetrahydrocannabinol-9-carboxylic acid] which affects the methylation of ADCY6 gene (PMID 30521419)
- [Cannabinoids results in increased abundance of 11-nor-delta(9)-tetrahydrocannabinol-9-carboxylic acid] which affects the methylation of ADCY9 gene (PMID 30521419)
- [Cannabinoids results in increased abundance of 11-nor-delta(9)-tetrahydrocannabinol-9-carboxylic acid] which results in decreased methylation of AHRR gene (PMID 30521419)
- [Cannabinoids results in increased abundance of 11-nor-delta(9)-tetrahydrocannabinol-9-carboxylic acid] which affects the methylation of AKT1 gene (PMID 30521419)
- [Cannabinoids results in increased abundance of 11-nor-delta(9)-tetrahydrocannabinol-9-carboxylic acid] which affects the methylation of AMOTL1 gene (PMID 30521419)
- [Cannabinoids results in increased abundance of 11-nor-delta(9)-tetrahydrocannabinol-9-carboxylic acid] which affects the methylation of APC2 gene (PMID 30521419)
- [Cannabinoids results in increased abundance of 11-nor-delta(9)-tetrahydrocannabinol-9-carboxylic acid] which affects the methylation of ARHGAP35 gene (PMID 30521419)
- [Cannabinoids results in increased abundance of 11-nor-delta(9)-tetrahydrocannabinol-9-carboxylic acid] which affects the methylation of AXIN1 gene (PMID 30521419)
- [Cannabinoids results in increased abundance of 11-nor-delta(9)-tetrahydrocannabinol-9-carboxylic acid] which affects the methylation of BCAS4 gene (PMID 30521419)
- [Cannabinoids results in increased abundance of 11-nor-delta(9)-tetrahydrocannabinol-9-carboxylic acid] which affects the methylation of BCL2L1 gene (PMID 30521419)
- [Cannabinoids results in increased abundance of 11-nor-delta(9)-tetrahydrocannabinol-9-carboxylic acid] which affects the methylation of BCR gene (PMID 30521419)
- [Cannabinoids results in increased abundance of 11-nor-delta(9)-tetrahydrocannabinol-9-carboxylic acid] which affects the methylation of BMP6 gene (PMID 30521419)
- [Cannabinoids results in increased abundance of 11-nor-delta(9)-tetrahydrocannabinol-9-carboxylic acid] which affects the methylation of BMP7 gene (PMID 30521419)
- [Cannabinoids results in increased abundance of 11-nor-delta(9)-tetrahydrocannabinol-9-carboxylic acid] which affects the methylation of BRAF gene (PMID 30521419)
- [Cannabinoids results in increased abundance of 11-nor-delta(9)-tetrahydrocannabinol-9-carboxylic acid] which affects the methylation of CACNA1A gene (PMID 30521419)
- [Cannabinoids results in increased abundance of 11-nor-delta(9)-tetrahydrocannabinol-9-carboxylic acid] which affects the methylation of CACNA1B gene (PMID 30521419)
- [Cannabinoids results in increased abundance of 11-nor-delta(9)-tetrahydrocannabinol-9-carboxylic acid] which affects the methylation of CACNA1C gene (PMID 30521419)
- [Cannabinoids results in increased abundance of 11-nor-delta(9)-tetrahydrocannabinol-9-carboxylic acid] which affects the methylation of CACNA1H gene (PMID 30521419)
- [Cannabinoids results in increased abundance of 11-nor-delta(9)-tetrahydrocannabinol-9-carboxylic acid] which affects the methylation of CACNA1I gene (PMID 30521419)
- [Cannabinoids results in increased abundance of 11-nor-delta(9)-tetrahydrocannabinol-9-carboxylic acid] which affects the methylation of CACNA2D1 gene (PMID 30521419)
- [Cannabinoids results in increased abundance of 11-nor-delta(9)-tetrahydrocannabinol-9-carboxylic acid] which affects the methylation of CACNG3 gene (PMID 30521419)
- [Cannabinoids results in increased abundance of 11-nor-delta(9)-tetrahydrocannabinol-9-carboxylic acid] which affects the methylation of CACNG6 gene (PMID 30521419)
- [Cannabinoids results in increased abundance of 11-nor-delta(9)-tetrahydrocannabinol-9-carboxylic acid] which affects the methylation of CACNG8 gene (PMID 30521419)
- [Cannabinoids results in increased abundance of 11-nor-delta(9)-tetrahydrocannabinol-9-carboxylic acid] which affects the methylation of CAMTA1 gene (PMID 30521419)
- [Cannabinoids results in increased abundance of 11-nor-delta(9)-tetrahydrocannabinol-9-carboxylic acid] which affects the methylation of CCDC6 gene (PMID 30521419)
- [Cannabinoids results in increased abundance of 11-nor-delta(9)-tetrahydrocannabinol-9-carboxylic acid] which affects the methylation of CDC25B gene (PMID 30521419)
- [Cannabinoids results in increased abundance of 11-nor-delta(9)-tetrahydrocannabinol-9-carboxylic acid] which affects the methylation of CDH4 gene (PMID 30521419)
- [Cannabinoids results in increased abundance of 11-nor-delta(9)-tetrahydrocannabinol-9-carboxylic acid] which affects the methylation of CEL gene (PMID 30521419)
- [Cannabinoids results in increased abundance of 11-nor-delta(9)-tetrahydrocannabinol-9-carboxylic acid] which affects the methylation of CIITA gene (PMID 30521419)
- [Cannabinoids results in increased abundance of 11-nor-delta(9)-tetrahydrocannabinol-9-carboxylic acid] which affects the methylation of CIMAP1D gene (PMID 30521419)
- [Cannabinoids results in increased abundance of 11-nor-delta(9)-tetrahydrocannabinol-9-carboxylic acid] which affects the methylation of CLDN14 gene (PMID 30521419)
- [Cannabinoids results in increased abundance of 11-nor-delta(9)-tetrahydrocannabinol-9-carboxylic acid] which results in decreased methylation of COL18A1 gene (PMID 30521419)
- [Cannabinoids results in increased abundance of 11-nor-delta(9)-tetrahydrocannabinol-9-carboxylic acid] which affects the methylation of COL27A1 gene (PMID 30521419)
- [Cannabinoids results in increased abundance of 11-nor-delta(9)-tetrahydrocannabinol-9-carboxylic acid] which affects the methylation of CRK gene (PMID 30521419)
- [Cannabinoids results in increased abundance of 11-nor-delta(9)-tetrahydrocannabinol-9-carboxylic acid] which affects the methylation of CRTC1 gene (PMID 30521419)
- [Cannabinoids results in increased abundance of 11-nor-delta(9)-tetrahydrocannabinol-9-carboxylic acid] which results in increased methylation of CSNK1E gene (PMID 30521419)
- [Cannabinoids results in increased abundance of 11-nor-delta(9)-tetrahydrocannabinol-9-carboxylic acid] which affects the methylation of CTBP1 gene (PMID 30521419)
- [Cannabinoids results in increased abundance of 11-nor-delta(9)-tetrahydrocannabinol-9-carboxylic acid] which affects the methylation of CTBP2 gene (PMID 30521419)
- [Cannabinoids results in increased abundance of 11-nor-delta(9)-tetrahydrocannabinol-9-carboxylic acid] which affects the methylation of CTNNA2 gene (PMID 30521419)
- [Cannabinoids results in increased abundance of 11-nor-delta(9)-tetrahydrocannabinol-9-carboxylic acid] which affects the methylation of CUL2 gene (PMID 30521419)
- [Cannabinoids results in increased abundance of 11-nor-delta(9)-tetrahydrocannabinol-9-carboxylic acid] which affects the methylation of DAPK1 gene (PMID 30521419)
- [Cannabinoids results in increased abundance of 11-nor-delta(9)-tetrahydrocannabinol-9-carboxylic acid] which affects the methylation of DCC gene (PMID 30521419)
- [Cannabinoids results in increased abundance of 11-nor-delta(9)-tetrahydrocannabinol-9-carboxylic acid] which affects the methylation of DLG2 gene (PMID 30521419)
- [Cannabinoids results in increased abundance of 11-nor-delta(9)-tetrahydrocannabinol-9-carboxylic acid] which affects the methylation of DLGAP2 gene (PMID 30521419)
- [Cannabinoids results in increased abundance of 11-nor-delta(9)-tetrahydrocannabinol-9-carboxylic acid] which affects the methylation of DVL1 gene (PMID 30521419)
- [Cannabinoids results in increased abundance of 11-nor-delta(9)-tetrahydrocannabinol-9-carboxylic acid] which affects the methylation of DVL3 gene (PMID 30521419)
- [Cannabinoids results in increased abundance of 11-nor-delta(9)-tetrahydrocannabinol-9-carboxylic acid] which affects the methylation of ELFN1 gene (PMID 30521419)
- [Cannabinoids results in increased abundance of 11-nor-delta(9)-tetrahydrocannabinol-9-carboxylic acid] which affects the methylation of EPAS1 gene (PMID 30521419)
- [Cannabinoids results in increased abundance of 11-nor-delta(9)-tetrahydrocannabinol-9-carboxylic acid] which affects the methylation of EPB41 gene (PMID 30521419)
- [Cannabinoids results in increased abundance of 11-nor-delta(9)-tetrahydrocannabinol-9-carboxylic acid] which affects the methylation of EPPK1 gene (PMID 30521419)
- [Cannabinoids results in increased abundance of 11-nor-delta(9)-tetrahydrocannabinol-9-carboxylic acid] which affects the methylation of EXOC3 gene (PMID 30521419)
- [Cannabinoids results in increased abundance of 11-nor-delta(9)-tetrahydrocannabinol-9-carboxylic acid] which affects the methylation of F11-AS1 gene (PMID 30521419)
- 11-nor-delta(9)-tetrahydrocannabinol-9-carboxylic acid inhibits the reaction [11-(dansylamino)undecanoic acid binds to FABP1 protein] (PMID 31110286)
- [Cannabinoids results in increased abundance of 11-nor-delta(9)-tetrahydrocannabinol-9-carboxylic acid] which affects the methylation of FCGR2A gene (PMID 30521419)
- [Cannabinoids results in increased abundance of 11-nor-delta(9)-tetrahydrocannabinol-9-carboxylic acid] which affects the methylation of FGF12 gene (PMID 30521419)
- [Cannabinoids results in increased abundance of 11-nor-delta(9)-tetrahydrocannabinol-9-carboxylic acid] which affects the methylation of FGF18 gene (PMID 30521419)
- [Cannabinoids results in increased abundance of 11-nor-delta(9)-tetrahydrocannabinol-9-carboxylic acid] which affects the methylation of FGF21 gene (PMID 30521419)
- [Cannabinoids results in increased abundance of 11-nor-delta(9)-tetrahydrocannabinol-9-carboxylic acid] which affects the methylation of FGF22 gene (PMID 30521419)
- [Cannabinoids results in increased abundance of 11-nor-delta(9)-tetrahydrocannabinol-9-carboxylic acid] which affects the methylation of FGF6 gene (PMID 30521419)
- [Cannabinoids results in increased abundance of 11-nor-delta(9)-tetrahydrocannabinol-9-carboxylic acid] which affects the methylation of FH gene (PMID 30521419)
- [Cannabinoids results in increased abundance of 11-nor-delta(9)-tetrahydrocannabinol-9-carboxylic acid] which affects the methylation of FLT3LG gene (PMID 30521419)
- [Cannabinoids results in increased abundance of 11-nor-delta(9)-tetrahydrocannabinol-9-carboxylic acid] which affects the methylation of FOXK2 gene (PMID 30521419)
- [Cannabinoids results in increased abundance of 11-nor-delta(9)-tetrahydrocannabinol-9-carboxylic acid] which affects the methylation of FRMD6 gene (PMID 30521419)
- [Cannabinoids results in increased abundance of 11-nor-delta(9)-tetrahydrocannabinol-9-carboxylic acid] which affects the methylation of GAS6 gene (PMID 30521419)
- [Cannabinoids results in increased abundance of 11-nor-delta(9)-tetrahydrocannabinol-9-carboxylic acid] which affects the methylation of GAS6-AS1 gene (PMID 30521419)
- [Cannabinoids results in increased abundance of 11-nor-delta(9)-tetrahydrocannabinol-9-carboxylic acid] which affects the methylation of GDF5 gene (PMID 30521419)
- [Cannabinoids results in increased abundance of 11-nor-delta(9)-tetrahydrocannabinol-9-carboxylic acid] which affects the methylation of GDF6 gene (PMID 30521419)
- [Cannabinoids results in increased abundance of 11-nor-delta(9)-tetrahydrocannabinol-9-carboxylic acid] which affects the methylation of GLI2 gene (PMID 30521419)
- [Cannabinoids results in increased abundance of 11-nor-delta(9)-tetrahydrocannabinol-9-carboxylic acid] which affects the methylation of GLUL gene (PMID 30521419)
- [Cannabinoids results in increased abundance of 11-nor-delta(9)-tetrahydrocannabinol-9-carboxylic acid] which affects the methylation of GNA11 gene (PMID 30521419)
- [Cannabinoids results in increased abundance of 11-nor-delta(9)-tetrahydrocannabinol-9-carboxylic acid] which affects the methylation of GNAI1 gene (PMID 30521419)
- [Cannabinoids results in increased abundance of 11-nor-delta(9)-tetrahydrocannabinol-9-carboxylic acid] which affects the methylation of GNAI2 gene (PMID 30521419)
- [Cannabinoids results in increased abundance of 11-nor-delta(9)-tetrahydrocannabinol-9-carboxylic acid] which affects the methylation of GNAS gene (PMID 30521419)
- [Cannabinoids results in increased abundance of 11-nor-delta(9)-tetrahydrocannabinol-9-carboxylic acid] which affects the methylation of GNB2 gene (PMID 30521419)
- [Cannabinoids results in increased abundance of 11-nor-delta(9)-tetrahydrocannabinol-9-carboxylic acid] which affects the methylation of GNG7 gene (PMID 30521419)
- [Cannabinoids results in increased abundance of 11-nor-delta(9)-tetrahydrocannabinol-9-carboxylic acid] which affects the methylation of GP6 gene (PMID 30521419)
- [Cannabinoids results in increased abundance of 11-nor-delta(9)-tetrahydrocannabinol-9-carboxylic acid] which affects the methylation of GRIA3 gene (PMID 30521419)
- [Cannabinoids results in increased abundance of 11-nor-delta(9)-tetrahydrocannabinol-9-carboxylic acid] which affects the methylation of GRIK4 gene (PMID 30521419)
- [Cannabinoids results in increased abundance of 11-nor-delta(9)-tetrahydrocannabinol-9-carboxylic acid] which affects the methylation of GRIN1 gene (PMID 30521419)
- [Cannabinoids results in increased abundance of 11-nor-delta(9)-tetrahydrocannabinol-9-carboxylic acid] which affects the methylation of GRIN2A gene (PMID 30521419)
- [Cannabinoids results in increased abundance of 11-nor-delta(9)-tetrahydrocannabinol-9-carboxylic acid] which affects the methylation of GRIN3A gene (PMID 30521419)
- [Cannabinoids results in increased abundance of 11-nor-delta(9)-tetrahydrocannabinol-9-carboxylic acid] which affects the methylation of GRM4 gene (PMID 30521419)
- [Cannabinoids results in increased abundance of 11-nor-delta(9)-tetrahydrocannabinol-9-carboxylic acid] which affects the methylation of HSPA2 gene (PMID 30521419)
- [Cannabinoids results in increased abundance of 11-nor-delta(9)-tetrahydrocannabinol-9-carboxylic acid] which affects the methylation of IL1R1 gene (PMID 30521419)
- [Cannabinoids results in increased abundance of 11-nor-delta(9)-tetrahydrocannabinol-9-carboxylic acid] which affects the methylation of ITGA2B gene (PMID 30521419)
- [Cannabinoids results in increased abundance of 11-nor-delta(9)-tetrahydrocannabinol-9-carboxylic acid] which affects the methylation of ITPR2 gene (PMID 30521419)
- [Cannabinoids results in increased abundance of 11-nor-delta(9)-tetrahydrocannabinol-9-carboxylic acid] which affects the methylation of JAM3 gene (PMID 30521419)
- [Cannabinoids results in increased abundance of 11-nor-delta(9)-tetrahydrocannabinol-9-carboxylic acid] which affects the methylation of JARID2 gene (PMID 30521419)
- [Cannabinoids results in increased abundance of 11-nor-delta(9)-tetrahydrocannabinol-9-carboxylic acid] which affects the methylation of JUN gene (PMID 30521419)
- [Cannabinoids results in increased abundance of 11-nor-delta(9)-tetrahydrocannabinol-9-carboxylic acid] which affects the methylation of KLHL30 gene (PMID 30521419)
- [Cannabinoids results in increased abundance of 11-nor-delta(9)-tetrahydrocannabinol-9-carboxylic acid] which affects the methylation of LAMA1 gene (PMID 30521419)
- [Cannabinoids results in increased abundance of 11-nor-delta(9)-tetrahydrocannabinol-9-carboxylic acid] which affects the methylation of LAMB1 gene (PMID 30521419)
- [Cannabinoids results in increased abundance of 11-nor-delta(9)-tetrahydrocannabinol-9-carboxylic acid] which affects the methylation of LINC01237 gene (PMID 30521419)
- [Cannabinoids results in increased abundance of 11-nor-delta(9)-tetrahydrocannabinol-9-carboxylic acid] which affects the methylation of LLGL1 gene (PMID 30521419)
